ETV1 (Homo sapiens): relations recorded in PhosphoSitePlus

ETV1 has its phosphorylation controlled by PRKACA [PMID 12213813, 23774214, 25866208, 27251275].